CAV1-CAVIN1 complex
Homo sapiens, CORUM

Synonyms: CAV1-PTRF complex
Functions: caveola assembly
Cell line: PC3 cells
Purification: coimmunoprecipitation
Reference: PMID 18191225

Subunits (2):
- CAV1 (caveolin 1): Caveolin-1
- CAVIN1 (caveolae associated protein 1): Caveolae-associated protein 1
